Left side:
- (8S)-hydroperoxy-(5Z,9E,11Z,14Z)-eicosatetraenoate [8(S)-HPETE(1−)]: CHEBI:75322; formula C20H31O4, charge -1; SMILES CCCCC/C=C\C/C=C\C=C\[C@H](C/C=C\CCCC(=O)[O-])OO
- O2 [dioxygen]: CHEBI:15379; formula O2, charge 0; SMILES O=O
Right side:
- (8S,15S)-dihydroperoxy-(5Z,9E,11Z,13E)-eicosatetraenoate [8(S),15(S)-DiHPETE(1−)]: CHEBI:133899; formula C20H31O6, charge -1; SMILES CCCCC[C@@H](/C=C/C=C\C=C\[C@H](C/C=C\CCCC(=O)[O-])OO)OO
Reaction SMILES (left to right): CCCCC/C=C\C/C=C\C=C\[C@H](C/C=C\CCCC(=O)[O-])OO.O=O>>CCCCC[C@@H](/C=C/C=C\C=C\[C@H](C/C=C\CCCC(=O)[O-])OO)OO
Status: approved, chemically balanced.

Enzymes curated in Swiss-Prot (3 proteins, 3 organisms):
- Mus musculus (Mouse): Alox8, Polyunsaturated fatty acid lipoxygenase ALOX8 (O35936; physiological direction left-to-right; experimental; PMID:16112079, PMID:16143298)
- Homo sapiens (Human): ALOX15B, Polyunsaturated fatty acid lipoxygenase ALOX15B (O15296; physiological direction left-to-right; curator inference; PMID:16112079)
- Rattus norvegicus (Rat): Alox15b, Polyunsaturated fatty acid lipoxygenase ALOX15B (Q8K4F2; physiological direction left-to-right; by similarity)

Literature: PMID:16112079, PMID:16143298

These participants make up RHEA:50932: (8S)-hydroperoxy-(5Z,9E,11Z,14Z)-eicosatetraenoate + O2 = (8S,15S)-dihydroperoxy-(5Z,9E,11Z,13E)-eicosatetraenoate
